Comparison of neuro-regeneration mechanisms in the peripheral and central nervous systems
Nature’s Secret Neuro-Regeneration Pathway in Axolotls, Polychaetes and Planarians for Human Therapeutic Target Pathways. Nur Izzati Mansor, et al. Int J Mol Sci. 2024 Nov;25(22). PMC11593954, F5

Comparison of neuro-regeneration mechanisms in the peripheral and central nervous systems. (A) In the peripheral nervous system, when a nerve is damaged, macrophages clear nerve debris and Schwann cells produce various growth factors like laminin, fibronectin, NCAM, N-cadherin, BDNF, CNTF, and GDNF. These factors facilitate axon regeneration through several signalling pathways, including the MAPK/ERK, PI3K/Akt/mTOR, Shh, BMP-Smad1, and cAMP/Rho GTPase pathways. This results in successful axon regrowth and functional recovery. (B) In central nervous system, the Wnt/β-catenin signalling pathway promotes the branching of axons and dendrite extensions, thus allowing existing neurons to form new connections

Possible Homo sapiens genes, matched automatically to the figure's text: CTNNB1, BDNF, CDH2, CNTF, MTOR, SHH, RHO
